MNXR127329: alkylglycerophosphoethanolamine phosphodiesterase

Reaction: 1-Acyl-sn-glycero-3-phosphocholine (MNXM1107999) + H2O (WATER) = 2-Lysophosphatidate (MNXM728508) + choline (MNXM90)
Not balanced or not checked.
EC numbers: 3.1.4.39 (alkylglycerophosphoethanolamine phosphodiesterase)

The same reaction in each source database:
- SABIO-RK 13349: H2O + 1-Acyl-sn-glycero-3-phosphocholine = Choline + 2-Lysophosphatidate
